Caption: Fluorinated artificial substrates (H→F) processed by the enzymes DXR, IspG, and IspH in the MEP pathway
Paper: Substitution of CH3 by CH2F in 2‐Methylerythritol Cyclodiphosphate Triggers Potent Inhibition of IspG with Concomitant Fluoride Ion Expulsion. Clea Witjaksono, et al. Chemistry. 2025 Oct 22;31(66). PMC12648460, S1
Pathway figure: Substitution of CH3 by CH2F in 2‐Methylerythritol Cyclodiphosphate Triggers Potent Inhibition of IspG with Concomitant Fluoride Ion Expulsion
